CCDC97
Organism: Homo sapiens
Identifier: Q96F63
Protein name: Coiled-coil domain-containing protein 97

Regulation collected from pathway and interaction resources:
AR (Androgen receptor) regulates transcription of CCDC97 [HTRIdb; PMID 20610535]
FOXP3 (Forkhead box protein P3) regulates transcription of CCDC97 [HTRIdb; PMID 20554955]
HIF1A (Hypoxia-inducible factor 1-alpha) regulates transcription of CCDC97 [HTRIdb; PMID 19828020]
Binding partners, no direction known: MAPK14 [SPIKE; PMID 20936779]

Intercellular roles and location: intracellular